Causal activity model. Organism: Mus musculus.

1. activity of Nutm1 [genetic interaction, mutant phenotype: PMID 30257209]
   is causally upstream of or within protein acetylation [genetic interaction, mutant phenotype: PMID 30257209]
2. activity of Nutm1 [mutant phenotype: PMID 30257209]
   is causally upstream of or within single fertilization [mutant phenotype: PMID 30257209]
3. activity of Nutm1 [mutant phenotype: PMID 30257209]
   is causally upstream of or within spermatogenesis [mutant phenotype: PMID 30257209]
4. activity of Nutm1 [mutant phenotype: PMID 30257209]
   is causally upstream of or within peptidyl-lysine acetylation [mutant phenotype: PMID 30257209]
5. activity of Nutm1 [mutant phenotype: PMID 30257209]
   is causally upstream of or within spermatid development [mutant phenotype: PMID 30257209]
6. activity of Nutm1 [mutant phenotype: PMID 30257209]
   is causally upstream of or within step 7 (gene expression) [mutant phenotype: PMID 30257209]
7. gene expression
   occurs in: spermatid [PMID 30257209]
8. activity of Ep300 [genetic interaction: PMID 30257209]
   is causally upstream of or within protein acetylation [genetic interaction: PMID 30257209]

Gene products: Ep300, Nutm1

Model: Nutm1, Ep300 mouse PMID:30257209